Pathway figure: Ferroptosis driver or suppressor pathways
Paper: Crosstalk Between Microbiome and Ferroptosis in Diseases: From Mechanism to Therapy. Si‐Qi Ding, et al. Compr Physiol. 2025 Aug 22;15(4). PMC12373584, F1
Text mining of the figure suggests these Homo sapiens genes: SC5D, SLC3A2, SLC7A11, SOD2, GCH1, MBOAT1, MBOAT2, GPX4, ACSL4, DHODH, LPCAT3, TF, STEAP3
Text mining of the figure suggests these Mus musculus genes: Sc5d, Slc3a2, Slc7a11, Sod2, Gch1, Mboat1, Mboat2, Gpx4, Acsl4, Dhodh, Lpcat3, Steap3

Caption: Ferroptosis driver or suppressor pathways. Ferroptosis driver pathways: TFR and DMT1 transport Fe3+ into cells and convert it to Fe2+. Intracellular iron is exported to extracellular sites by FPN. Fe2+ released by intracellular ferritinophagy promotes ROS production and lipid peroxidation via Fenton reactions. Most intracellular Fe2+ is used by the mitochondria. Electrons produce superoxide from electron transfer chain complexes I and III leak or NOXs transfer, which can be reduced to H2O2 by SOD2. H2O2 also reacts with unstable iron to produce abundant ROS (Fenton reactions). Additionally, free iron overload causes uncontrolled mitophagy, resulting in high free iron, ROS, and lipid peroxide levels entering the cytoplasm and exacerbating ferroptosis. PUFA is catalyzed by ACSL4 to produce PUFA‐CoA, which produces PUFA‐PL under LPCAT3. PUFA‐PL produces many ROS molecules through POR and ALOX actions, causing LPO and promoting ferroptosis. Ferroptosis suppressor pathways: Ferroptosis inhibition pathways include: Xc−‐GSH‐GPX4, FSP1‐CoQH2, DHODH‐CoQH2, GCH1‐BH4, MBOAT1/2‐MUFA, and SC5D‐7‐DH axis systems. SLC3A2 and SLC7A11 exchange glutamate and cystine, while reducing cystine to cysteine to synthesize GSH and promote GPX4 production. ACSL4, acyl‐CoA synthetase long‐chain family member 4; ALOX, lipoxygenase; CoQH2, ubiquinol; DMT1, divalent metal transporter 1; FPN, ferroportin; FSP1, ferroptosis suppressor protein 1; GPX4, glutathione peroxidase 4; GSH, glutathione; LPCAT3, lysophosphatidylcholine acyltransferase 3; LPO, lipid peroxidation; NOXs, NADPH oxidases; POR, oxidoreductase cytochrome P450 reductase; PUFA, polyunsaturated fatty acid; PUFA‐PL, polyunsaturated fatty acid‐phospholipid; ROS, reactive oxygen species; SLC3A2, solute carrier family 3 member 2; SLC7A11, solute carrier family 7a member 11; SOD2, superoxide dismutase 2; STEAP3, six‐transmembrane epithelial antigen of prostate 3
